SNARE complex (Stx6, Stx16, Vamp4, Vti1b)
Organism: Rattus norvegicus
Source: CORUM 5.0

Subunits:
Stx16
Stx6
Vamp4
Vti1b